Menaquinone biosynthesis in Bartonella bacilliformis (strain ATCC 35685 / KC583 / Herrer 020/F12,63)

Class: Quinol/quinone metabolism

Sub-pathway: menaquinol from 1,4-dihydroxy-2-naphthoate
Step 2 of 2: Ubiquinone/menaquinone biosynthesis C-methyltransferase UbiE, gene ubiE (BARBAKC583_1347), UniProt A1UUE1, EC 2.1.1.163, 2.1.1.201
  a 2-demethylmenaquinol + S-adenosyl-L-methionine = a menaquinol + S-adenosyl-L-homocysteine + H(+) [RHEA:42640]
  a 2-methoxy-6-(all-trans-polyprenyl)benzene-1,4-diol + S-adenosyl-L-methionine = a 5-methoxy-2-methyl-3-(all-trans-polyprenyl)benzene-1,4-diol + S-adenosyl-L-homocysteine + H(+) [RHEA:28286]
  Function: Methyltransferase required for the conversion of demethylmenaquinol (DMKH2) to menaquinol (MKH2) and the conversion of 2-polyprenyl-6-methoxy-1,4-benzoquinol (DDMQH2) to 2-polyprenyl-3-methyl-6-methoxy-1,4-benzoquinol (DMQH2).
  Evidence for the pathway: by sequence model
